N(6)-methyl-AMP (cpd38591) in ModelSEED biochemistry

formula C11H14N5O7P, charge -2; SMILES CNc1ncnc2c1ncn2[C@@H]1O[C@H](COP(=O)([O-])[O-])[C@@H](O)[C@H]1O; InChIKey WETVNPRPZIYMAC-IOSLPCCCSA-L

Synonyms: N-methyladenosine 5'-phosphate; N6-methyl-5'-phosphoadenosine; N6-methyl-AMP; N6-methyladenosine 5'-monophosphate; N(6)-methyl-AMP dianion; N(6)-methyladenosine 5'-monophosphate dianion; N(6)-methyladenosine 5'-monophosphate(2-); N-methyl-5'-O-phosphonatoadenosine

MetaCyc CPD-23467; ChEBI 144842

Formed in:
- H2O + N(6)-methyl-ATP => PPi + 2 H+ + N(6)-methyl-AMP (rxn56357)
Consumed in:
- H2O + H+ + N(6)-methyl-AMP <=> IMP + Methanamine (rxn49025)